Regulog: T-box(Thr) - Lactobacillaceae
Species: Lactobacillaceae
Database: RegPrecise 3
Biological process: Amino acid metabolism
Effector: Thr-tRNA
Regulator family: RF00230
Regulator type: RNA regulatory element
Genomes: Leuconostoc mesenteroides subsp. mesenteroides ATCC 8293 (2 genes); Oenococcus oeni PSU-1 (1 genes); Lactobacillus plantarum WCFS1 (1 genes); Lactobacillus johnsonii NCC 533 (1 genes); Lactobacillus acidophilus NCFM (1 genes); Pediococcus pentosaceus ATCC 25745 (1 genes); Lactobacillus sakei subsp. sakei 23K (1 genes); Lactobacillus delbrueckii subsp. bulgaricus ATCC BAA-365 (1 genes); Lactobacillus casei ATCC 334 (1 genes); Lactobacillus fermentum IFO 3956 (1 genes); Lactobacillus salivarius subsp. salivarius UCC118 (1 genes); Lactobacillus brevis ATCC 367 (1 genes); Lactobacillus helveticus DPC 4571 (1 genes); Lactobacillus reuteri JCM 1112 (1 genes); Lactobacillus rhamnosus GG (1 genes)

Regulated gene orthologs, most conserved first:
- thrS (Threonyl-tRNA synthetase (EC 6.1.1.3)): 15 of 15 genomes (LEUM_0662, OEOE_0460, lp_1514, LJ1645, LBA1543, PEPE_0694, LSA1400, LBUL_1401, LSEI_1703, LAF_1830, LSL_0494, LVIS_1036, lhv_1611, LAR_1745, LGG_01754)
- ansP (Amino acid transporter): 1 of 15 genomes (LEUM_0515)
